Protoporphyrinogen oxidase (HEM14, UniProt P40012)

Organism: Saccharomyces cerevisiae S288C
EC: 1.3.3.4

Function:
Catalyzes the 6-electron oxidation of protoporphyrinogen-IX to form protoporphyrin-IX.

Reactions catalysed:
Protoporphyrinogen IX + 3 Oxygen => Protoporphyrin IX + 3 Hydrogen peroxide